S-adenosyl-L-methionine biosynthesis in Burkholderia cenocepacia (strain HI2424)

Class: Amino-acid biosynthesis

Sub-pathway: S-adenosyl-L-methionine from L-methionine
Step 1 of 1: S-adenosylmethionine synthase, gene metK (Bcen2424_3081), UniProt A0KBF2, EC 2.5.1.6
  L-methionine + ATP + H2O = S-adenosyl-L-methionine + phosphate + diphosphate [RHEA:21080]
  Cofactors: Mg(2+), K(+)
  Location: Cytoplasm
  Evidence for the pathway: by sequence model
